Candidate Homo sapiens genes, from OCR of the figure and alias matching: GDF3, GDF10, GDF11, GDF1, ACTB, SMAD2, SMAD3, SMAD4, EPO, JAK2, BMP6, HFE, HJV, TFR2, SMAD5, SMAD1, STAT3, HAMP, ERFE

Caption: Targets of new therapeutic options in beta-thalassemia. a SMAD2/3 signaling pathway is the target of activin receptor ligand trap molecules. Members of the transforming growth factor β (TGF-β) superfamily ligands binding leads to the multimerization of type I and type II receptors. Upon the activation of the type I receptor, phosphorylation of SMAD2/SMAD3 takes place. This leads to dissociation from the type I receptor and oligomerization with SMAD4 to form a complex that translocates into the nucleus, thereby regulating the gene and promoting a cellular response with inhibition of late-stage erythropoiesis. Luspatercept and sotatercept prevent the binding of the ligand, thus inhibiting this pathway and promoting late-stage erythropoiesis. b JAK2/STAT5 signaling pathway is the target of JAK2 inhibitors, e.g., ruxolitinib. In β-thalassemia, erythropoietin (EPO) synthesis is increased, leading to activation of the JAK2/STAT5 pathway, thus altering the proliferation and differentiation of the erythroid progenitors. c Regulation of hepcidin expression in hepatocytes is the target of mini-hepcidin and TMPRSS6 inhibitors. The binding of bone morphogenetic protein 6 (BMP6) and hemojuvelin (HJV) to the BMP6 receptor leads to a downstream signaling mechanism via SMAD1, SMAD5, or SMAD8, which activate SMAD4. SMAD4 will then stimulate the transcription and expression of hepcidin (encoded by HAMP). The SMAD signaling pathway is also regulated by other molecules like transferrin receptor 2 (TFR2) upon its association with human hemochromatosis protein (HFE) and HJV. Transmembrane protease serine 6 (TMPRSS6) negatively modulates HAMP expression by cleaving HJV from the cell surface. The secretion of erythroferrone (ERFE) inhibits hepcidin expression, the signaling pathway of which is currently unknown. The administration of synthetic hepcidins and the inhibition of TMPRSS6, which ultimately increases hepcidin expression, result in ferroportin internalization and iron restriction. Ferroportin inhibitors (not shown) are another class of drugs that induce iron restriction (see Sect. )
Paper: Beta Thalassemia: New Therapeutic Options Beyond Transfusion and Iron Chelation. Irene Motta, et al. Drugs. 2020 Jun 15 :1-11. PMC7299245, F1
Pathway figure: Targets of new therapeutic options in beta-thalassemia
